Curated chemical-gene interactions, Comparative Toxicogenomics Database (part 1 of 4)
Organism: Mus musculus

The compound results in increased expression of mRNA:
- Acat3, Acot12, Adam5, Adamts7, Aifm3, Aldh1a3, Ambra1, Amy1, Arap3, Atp7b, Bccip, Bend3, Bmi1, Bnip5, Bop1, Brd8dc, Brsk2, Bzw2, Camk2b, Caps2, Catsper1, Catsper2, Ccdc138, Ccdc30, Ccdc39, Ccdc60, Cdcp2, Cdkn2a, Chrnb3, Clspn, Coa7, Comt, Cops3, Cpne2, Crtam, Crybg1, Ctrb1, Cx3cr1, Cyp20a1, Dbndd1, Dcxr, Ddx19b, Dnal1, Dpys, Duox2, Dzip1, Eif2ak4, Elane, Elmo3, Emilin1, Esrrb, Fbn2, Fbxo41, Foxb2, Ftcd, Galp, Gfod2, Gigyf1, Gpr85, Grifin, Grik3, Gstm4, Gtf2b, Gtf2h2, Heatr9, Hebp1, Hoxc10, Htr6, Iffo2, Il18rap, Ing4, Itga2b, Itgb3, Kirrel3, Lgals4, Lrrc26, Lrrc46, Luc7l, Ly6m, Mbd4, Megf10, Mmp28, Mplkip, Ms4a2, Mvk, Mycbpap, Myo7a, Ncaph, Neb, Nek11, Nsmce1, Nudt17, Nudt2, Or8g17, Paqr5, Pcare, Pcdh8, Pde6c, Pla2g15, Plekhh1, Plppr1, Pnlip, Pnpla3, Poli, Ppp3r1, Psat1, Pvt1, Pwwp3b, Rasgrp2, Rbm4, Rbpjl, Recql, Rras2, Rrp9, Scarna17, Scd4, Scg5, Sds, Serpinb5, Slc13a2, Slc26a4, Slc45a2, Slc6a2, Slpi, Snrnp35, Spaar, Srbd1, Srrm3, Sspo, Stat2, Stk26, Stk36, Stx2, Tat, Tmem190, Tmem260, Tmem69, Tnfsf14, Tom1, Tph1, Trim25, Trpv5, Unc93a, Urod, Wdfy2, Wfdc5, Wnk3, Yy2, Zfp13, Zfp239 (PMID 22078008)
- Zfp42, Zfp819, Zfp945, Zfp97 (PMID 22078008)
- Ahr, Ap1m2, Arg2, Bcl2l11, Cdh1, Cds1, Cidec, Cyp2b9, Cyp2c55, Cyp7a1, Dsp, Efna1, Erbb3, Fads1, Fads2, Faim2, Fgfr2, Fmo2, Fmod, Gadd45b, Gk, Gprc5c, Gstm3, Gstm7, Gstt3, Itpr3, Kcnj16, Kcnk1, Ldhd, Nfil3, Nipal1, Scd2, Sgpp1, Slc38a4, Sorl1, Tmprss2 (PMID 19001666)
- Acot2, Acot4, Akr1c19, Aldh1a1, Alox15, Apod, Ccl21a, Ccnd3, Cox7a2l, Cyp2b10, Cyp2c29, Cyp2c37, Cyp2c50, Cyp2c66, Galk1, Glrx, Gstm2, Gstm6, Krt19, Maoa, Mical3, Ndufs4, Nr1i3, Pdhx, Pdk4, Pmf1, Ran, Rdh9, Srebf2 (PMID 20111022)
- Acaca, Acadm, Cat, Ccl2, Cpt1b, Fasn, Gpx1, Sod1, Srebf1, Tnf (PMID 19724016)
- Akr1a1, Akr1c20, Akr1c6, Nfe2l2, Nqo1 (PMID 25473020)
- Lep, Ppara, Pparg, Retn (PMID 21205225)
- Nfkb1, Pck1, Rela, Slc2a2 (PMID 28708105)
- Apoe, Cyp46a1, Nr1h3 (PMID 31981724)
- Bcl2, Fasl, Rest (PMID 16782274)
- Il6 (PMID 19800637)

The compound results in decreased expression of mRNA:
- Adamtsl3, Anxa1, Arsb, Axin1, Bambi, C1qtnf1, Calr, Ca5b, Ccnd3, Cmklr1, Cnnm3, Col3a1, Comp, Cotl1, Creld2, Crtap, Cry1, Dnaja1, Dolpp1, Eif4ebp2, Emp1, Faap24, Fam78b, Fbln1, Folr2, Foxp4, Galnt10, Gas2l1, Gdpd5, Ghdc, Glrx, Guca1a, H1f4, H2-T10, Hacd2, Hcn1, Hddc2, Heatr6, Heyl, Hsd3b7, Hsf4, Igfbp3, Inpp5j, Iqch, Irf2bp2, Itfg2, Itgav, Itm2a, Kcnj12, Klhl3, Limk1, Lin54, Loxl1, Lrrc73, Mdk, Med12l, Mtmr12, Naip1, mt-Nd6, Nherf4, Osbpl6, Pcolce, Pde3b, Pde6a, Pdia4, Peli1, Pepd, Phlpp2, Pi16, Pkdcc, Plagl1, Prg4, Prss23, Rai14, Rexo1, Samd4b, Scn9a, Sik1, Ski, Spon2, Srebf2, Tal2, Thap2, Tppp3, Traf3ip2, Trib1, Unc5cl, Vcan, Zfp362 (PMID 22078008)
- Adra1d, Aldh3a1, Ccl2, Ndufa5, Ndufs1, Ndufs4, Or4c11, Or8b36, Ptafr, Scd4, Slc25a25, Slc25a33, Slc28a1, Tnfrsf4 (PMID 20111022)
- Abca8a, Cox8b, Ifna14, Lpin1, Nr0b2, Ppargc1a (PMID 19001666)
- Cat, Gpx1, Sod1 (PMID 30733785)
- Hmox1, Nfe2l2, Nqo1 (PMID 29679905)
- Npy, Pomc (PMID 9794456)
- Cfd (PMID 2307116)
- Irs2 (PMID 18048028)
- Retn (PMID 12208498)
- Slc2a4 (PMID 19800637)
- Tac1 (PMID 17307297)
- Txnrd1 (PMID 25473020)

The compound results in increased expression of protein:
- Acaca, Cat, Ccl2, Fasn, Gpt, Gpx1, Sod1, Srebf1, Tnf (PMID 19724016)
- Akr1a1 (PMID 25473020)
- Il10 (PMID 27918843)
- Il6 (PMID 19800637)
- Ins1 (PMID 18930730)
- Lep (PMID 15809509)
- Rbp4 (PMID 19001666)
- Retn (PMID 21205225)
- Slc2a2 (PMID 28708105)
- Slc2a4 (PMID 22415589)
- Socs3 (PMID 24502529)

The compound results in decreased expression of protein:
- Dcx, Map2 (PMID 39581299)
- Hmox1, Nfe2l2 (PMID 29679905)
- Adipoq (PMID 21549692)
- Cfd (PMID 2307116)
- Gpt (PMID 21205225)
- Gpx2 (PMID 25473020)
- Gstp1 (PMID 29441869)
- Ifng (PMID 27918843)
- Slc2a4 (PMID 19800637)

The compound affects the expression of mRNA:
- Pdgfrl, Rassf7, Tmprss11f (PMID 22078008)
- Il6, Tnf (PMID 18930730)
- Gpx2 (PMID 25473020)

The compound affects the expression of protein:
- Il6, Lep, Retn (PMID 18930730)
- Gria2 (PMID 16782274)

The compound results in decreased phosphorylation of protein:
- Acaca (PMID 22415589)
- Akt1 (PMID 29679905)
- Stat3 (PMID 24502529)

The compound results in decreased activity of protein:
- Cat, Gsr (PMID 29679905)
- Cfd (PMID 2734615)

The compound results in increased activity of protein:
- Cbr1 (PMID 25473020)
- Gpt (PMID 18048028)

The compound results in increased phosphorylation of protein:
- Chuk, Ikbkb (PMID 19800637)

The compound results in decreased secretion of protein:
- Fshb, Lhb (PMID 30733785)

The compound results in increased secretion of protein:
- Retn, Tnfrsf1b (PMID 27918843)

The compound results in decreased expression of:
- Retn (PMID 15809509)

Interactions in context:
- [Fats, Unsaturated co-treated with the compound co-treated with Aspartame] affects the expression of ABCA1 mRNA (PMID 23783067)
- [the compound co-treated with High Fructose Corn Syrup] results in decreased expression of ABCA8A mRNA (PMID 20111022)
- [the compound co-treated with Trans Fatty Acids] results in decreased expression of ABCA8A mRNA (PMID 19001666)
- [Fats, Unsaturated co-treated with the compound co-treated with Aspartame] affects the expression of ABCB4 mRNA (PMID 23783067)
- [the compound co-treated with Bezafibrate] results in increased expression of ABCC2 mRNA (PMID 21549692)
- [Fats, Unsaturated co-treated with the compound] affects the expression of ABCD1 mRNA (PMID 23783067)
- [Fats, Unsaturated co-treated with the compound co-treated with Aspartame] affects the expression of ABCD1 mRNA (PMID 23783067)
- [Fats, Unsaturated co-treated with the compound co-treated with Aspartame] affects the expression of ABCD2 mRNA (PMID 23783067)
- [Fats, Unsaturated co-treated with the compound] affects the expression of ACAA1A mRNA (PMID 23783067)
- [Fats, Unsaturated co-treated with the compound co-treated with Aspartame] affects the expression of ACAA1A mRNA (PMID 23783067)
- [Fats, Unsaturated co-treated with the compound co-treated with Aspartame] affects the expression of ACAA1B mRNA (PMID 23783067)
- 3-(4-(4-(3-methyl-1-phenyl-1H-pyrazol-5-yl)piperazin-1-yl)pyrrolidin-2-ylcarbonyl)thiazolidine affects the reaction [[Dietary Fats co-treated with the compound] affects the expression of ACACA mRNA] (PMID 26670228)
- [Dietary Fats co-treated with the compound] affects the expression of ACACA mRNA (PMID 26670228)
- SRT1720 inhibits the reaction [the compound results in increased expression of ACACA mRNA] (PMID 19724016)
- SRT1720 inhibits the reaction [the compound results in increased expression of ACACA protein] (PMID 19724016)
- [Fats, Unsaturated co-treated with the compound co-treated with Aspartame] affects the expression of ACACB mRNA (PMID 23783067)
- [the compound co-treated with Trans Fatty Acids] results in increased expression of ACADL mRNA (PMID 19001666)
- SRT1720 inhibits the reaction [the compound results in increased expression of ACADM mRNA] (PMID 19724016)
- [Fats, Unsaturated co-treated with the compound] affects the expression of ACADS mRNA (PMID 23783067)
- [Fats, Unsaturated co-treated with the compound co-treated with Aspartame] affects the expression of ACADS mRNA (PMID 23783067)
- [the compound co-treated with Trans Fatty Acids] results in increased expression of ACADS mRNA (PMID 19001666)
- [Fats, Unsaturated co-treated with the compound] affects the expression of ACADVL mRNA (PMID 23783067)
- [Fats, Unsaturated co-treated with the compound co-treated with Aspartame] affects the expression of ACADVL mRNA (PMID 23783067)
- [the compound co-treated with Trans Fatty Acids] results in increased expression of ACLY mRNA (PMID 19001666)
- [Fats, Unsaturated co-treated with the compound] affects the expression of ACO1 mRNA (PMID 23783067)
- [Fats, Unsaturated co-treated with the compound co-treated with Aspartame] affects the expression of ACO1 mRNA (PMID 23783067)
- [Fats, Unsaturated co-treated with the compound co-treated with Aspartame] affects the expression of ACOT1 mRNA (PMID 23783067)
- [the compound co-treated with High Fructose Corn Syrup] results in increased expression of ACOT2 mRNA (PMID 20111022)
- [the compound co-treated with High Fructose Corn Syrup] results in increased expression of ACOT4 mRNA (PMID 20111022)
- [the compound co-treated with Bezafibrate] results in increased expression of ACOX1 mRNA (PMID 21549692)
- [Trans Fatty Acids co-treated with the compound] results in increased expression of ACSF2 mRNA (PMID 22078008)
- [the compound co-treated with Trans Fatty Acids] results in increased expression of ACSL3 mRNA (PMID 19001666)
- [Fats, Unsaturated co-treated with the compound co-treated with Aspartame] affects the expression of ADGRE1 mRNA (PMID 23783067)
- Bezafibrate inhibits the reaction [the compound results in decreased expression of ADIPOQ protein] (PMID 21549692)
- fructooligosaccharide inhibits the reaction [the compound results in decreased expression of ADIPOQ protein] (PMID 32103741)
- [the compound co-treated with Pioglitazone] results in increased expression of ADIPOQ protein (PMID 27918843)
- [the compound co-treated with Plant Extracts] results in decreased expression of ADIPOQ mRNA (PMID 27918843)
- [the compound co-treated with Trans Fatty Acids] results in increased expression of ADORA1 mRNA (PMID 19001666)
- [the compound co-treated with Trans Fatty Acids] results in increased expression of ADRA1A mRNA (PMID 19001666)
- [the compound co-treated with High Fructose Corn Syrup] results in increased expression of AKR1C19 mRNA (PMID 20111022)
- Tea inhibits the reaction [the compound results in decreased phosphorylation of AKT1 protein] (PMID 29679905)
- [the compound co-treated with High Fructose Corn Syrup] results in increased expression of ALDH1A1 mRNA (PMID 20111022)
- [the compound co-treated with High Fructose Corn Syrup] results in increased expression of ALDH1L2 mRNA (PMID 20111022)
- [Trans Fatty Acids co-treated with the compound] results in increased expression of ALG6 mRNA (PMID 22078008)
- [Fats, Unsaturated co-treated with the compound co-treated with Aspartame] affects the expression of ALOX15 mRNA (PMID 23783067)
- [the compound co-treated with High Fructose Corn Syrup] results in increased expression of ALOX15 mRNA (PMID 20111022)
- [Trans Fatty Acids co-treated with the compound] results in increased expression of AMY1 mRNA (PMID 22078008)
- [Trans Fatty Acids co-treated with the compound] results in increased expression of APMAP mRNA (PMID 22078008)
- [the compound co-treated with High Fructose Corn Syrup] results in increased expression of APOC2 mRNA (PMID 20111022)
- [the compound co-treated with Trans Fatty Acids] results in decreased expression of APOD mRNA (PMID 19001666)
- [Trans Fatty Acids co-treated with the compound] results in increased expression of ARC mRNA (PMID 22078008)
- [the compound co-treated with Trans Fatty Acids] results in increased expression of ATP1A3 mRNA (PMID 19001666)
- [Fats, Unsaturated co-treated with the compound] affects the expression of BAX mRNA (PMID 23783067)
- [Fats, Unsaturated co-treated with the compound co-treated with Aspartame] affects the expression of BAX mRNA (PMID 23783067)
- [Trans Fatty Acids co-treated with the compound] results in increased expression of BCCIP mRNA (PMID 22078008)
- SB 203580 inhibits the reaction [the compound results in increased expression of BCL2 mRNA] (PMID 16782274)
- [the compound co-treated with Trans Fatty Acids] results in decreased expression of BCL2L11 mRNA (PMID 19001666)
- [Trans Fatty Acids co-treated with the compound] results in increased expression of BIN3 mRNA (PMID 22078008)
- [Trans Fatty Acids co-treated with the compound] results in increased expression of BMI1 mRNA (PMID 22078008)
- [Fats, Unsaturated co-treated with the compound] affects the expression of CABP2 mRNA (PMID 23783067)
- [Fats, Unsaturated co-treated with the compound co-treated with Aspartame] affects the expression of CABP2 mRNA (PMID 23783067)
- [Fats, Unsaturated co-treated with the compound] affects the expression of CACNA1A mRNA (PMID 23783067)
- [Fats, Unsaturated co-treated with the compound co-treated with Aspartame] affects the expression of CACNA1A mRNA (PMID 23783067)
- [Fats, Unsaturated co-treated with the compound] affects the expression of CACNA1I mRNA (PMID 23783067)
- [Fats, Unsaturated co-treated with the compound co-treated with Aspartame] affects the expression of CACNA1I mRNA (PMID 23783067)
- [Fats, Unsaturated co-treated with the compound] affects the expression of CACNA2D4 mRNA (PMID 23783067)
- [Fats, Unsaturated co-treated with the compound co-treated with Aspartame] affects the expression of CACNA2D4 mRNA (PMID 23783067)
- [Fats, Unsaturated co-treated with the compound] affects the expression of CACNB2 mRNA (PMID 23783067)
- [Fats, Unsaturated co-treated with the compound co-treated with Aspartame] affects the expression of CACNB2 mRNA (PMID 23783067)
- [Fats, Unsaturated co-treated with the compound] affects the expression of CACNG4 mRNA (PMID 23783067)
- [Fats, Unsaturated co-treated with the compound co-treated with Aspartame] affects the expression of CACNG4 mRNA (PMID 23783067)
- [Fats, Unsaturated co-treated with the compound] affects the expression of CACNG8 mRNA (PMID 23783067)
- [Fats, Unsaturated co-treated with the compound co-treated with Aspartame] affects the expression of CACNG8 mRNA (PMID 23783067)
- [Fats, Unsaturated co-treated with the compound] affects the expression of CALHM2 mRNA (PMID 23783067)
- [Fats, Unsaturated co-treated with the compound co-treated with Aspartame] affects the expression of CALHM2 mRNA (PMID 23783067)
- [Fats, Unsaturated co-treated with the compound] affects the expression of CALR3 mRNA (PMID 23783067)
- [Fats, Unsaturated co-treated with the compound co-treated with Aspartame] affects the expression of CALR3 mRNA (PMID 23783067)
- [Fats, Unsaturated co-treated with the compound] affects the expression of CANT1 mRNA (PMID 23783067)
- [Fats, Unsaturated co-treated with the compound co-treated with Aspartame] affects the expression of CANT1 mRNA (PMID 23783067)
- [the compound co-treated with High Fructose Corn Syrup] results in increased expression of CASP6 mRNA (PMID 20111022)
- [Fats, Unsaturated co-treated with the compound] affects the expression of CASP9 mRNA (PMID 23783067)
- [Fats, Unsaturated co-treated with the compound co-treated with Aspartame] affects the expression of CASP9 mRNA (PMID 23783067)
- [Plant Extracts co-treated with the compound] results in increased activity of CAT protein (PMID 26319613)
- the compound results in increased expression of and results in decreased activity of CAT protein (PMID 25473020)
- SRT1720 inhibits the reaction [the compound results in increased expression of CAT mRNA] (PMID 19724016)
- SRT1720 inhibits the reaction [the compound results in increased expression of CAT protein] (PMID 19724016)
- Tea inhibits the reaction [the compound results in decreased activity of CAT protein] (PMID 29679905)
- [Fats, Unsaturated co-treated with the compound] results in increased expression of CCL2 protein (PMID 23783067)
- [the compound co-treated with Aspartame] inhibits the reaction [Fats, Unsaturated results in increased expression of CCL2 protein] (PMID 23783067)
- SRT1720 inhibits the reaction [the compound results in increased expression of CCL2 mRNA] (PMID 19724016)
- SRT1720 inhibits the reaction [the compound results in increased expression of CCL2 protein] (PMID 19724016)
- [the compound co-treated with High Fructose Corn Syrup] results in decreased expression of CCL21A mRNA (PMID 20111022)
- [Trans Fatty Acids co-treated with the compound] results in increased expression of CCL9 mRNA (PMID 22078008)
- [the compound co-treated with Trans Fatty Acids] results in increased expression of CCND2 mRNA (PMID 19001666)
- [the compound co-treated with High Fructose Corn Syrup] results in increased expression of CCND3 mRNA (PMID 20111022)
- [the compound co-treated with Trans Fatty Acids] results in increased expression of CCNG1 mRNA (PMID 19001666)
- [the compound co-treated with Trans Fatty Acids] results in decreased expression of CD80 mRNA (PMID 19001666)
- [the compound co-treated with High Fructose Corn Syrup] results in increased expression of CD81 mRNA (PMID 20111022)
- [the compound co-treated with Trans Fatty Acids] results in decreased expression of CD86 mRNA (PMID 19001666)
- [the compound co-treated with Trans Fatty Acids] results in increased expression of CDK5 mRNA (PMID 19001666)
- [the compound co-treated with Trans Fatty Acids] affects the expression of CDKN1A mRNA (PMID 19001666)
- [Fats, Unsaturated co-treated with the compound co-treated with Aspartame] affects the expression of CDKN1B mRNA (PMID 23783067)
- [the compound co-treated with Trans Fatty Acids] results in decreased expression of CDKN1C mRNA (PMID 19001666)
- [the compound co-treated with Trans Fatty Acids] results in increased expression of CDKN2B mRNA (PMID 19001666)
- [Trans Fatty Acids co-treated with the compound] results in increased expression of CEP76 mRNA (PMID 22078008)
- [Caffeine co-treated with Ephedrine] affects the reaction [the compound results in decreased expression of CFD mRNA] (PMID 2307116)
- [Caffeine co-treated with Ephedrine] affects the reaction [the compound results in decreased expression of CFD protein] (PMID 2307116)
- [the compound co-treated with Trans Fatty Acids] results in increased expression of CFD mRNA (PMID 19001666)
- [Fats, Unsaturated co-treated with the compound] affects the expression of CHERP mRNA (PMID 23783067)
- [Fats, Unsaturated co-treated with the compound co-treated with Aspartame] affects the expression of CHERP mRNA (PMID 23783067)
- [Trans Fatty Acids co-treated with the compound] results in increased expression of CHMP5 mRNA (PMID 22078008)
- [the compound co-treated with Trans Fatty Acids] results in increased expression of CHST1 mRNA (PMID 19001666)
- Atorvastatin inhibits the reaction [the compound results in increased phosphorylation of CHUK protein] (PMID 19800637)
- [Trans Fatty Acids co-treated with the compound] results in increased expression of CIAO2A mRNA (PMID 22078008)
- [the compound co-treated with Trans Fatty Acids] results in increased expression of CIART mRNA (PMID 19001666)
- [the compound co-treated with Trans Fatty Acids] results in increased expression of CIDEA mRNA (PMID 19001666)
- [the compound co-treated with Trans Fatty Acids] results in increased expression of CIDEC mRNA (PMID 19001666)
- [the compound co-treated with Trans Fatty Acids] results in increased expression of CLSTN3 mRNA (PMID 19001666)
- [Fats, Unsaturated co-treated with the compound] affects the expression of CMC1 mRNA (PMID 23783067)
- [Fats, Unsaturated co-treated with the compound co-treated with Aspartame] affects the expression of CMC1 mRNA (PMID 23783067)
- [Trans Fatty Acids co-treated with the compound] results in increased expression of CNIH4 mRNA (PMID 22078008)
- [Trans Fatty Acids co-treated with the compound] results in increased expression of COMP mRNA (PMID 22078008)
- [Trans Fatty Acids co-treated with the compound] results in increased expression of COPS3 mRNA (PMID 22078008)
- [Trans Fatty Acids co-treated with the compound] results in increased expression of COQ10B mRNA (PMID 22078008)
- [Fats, Unsaturated co-treated with the compound] affects the expression of COX11 mRNA (PMID 23783067)
- [Fats, Unsaturated co-treated with the compound co-treated with Aspartame] affects the expression of COX11 mRNA (PMID 23783067)
- [the compound co-treated with High Fructose Corn Syrup] results in increased expression of COX4I2 mRNA (PMID 20111022)
- [Fats, Unsaturated co-treated with the compound] affects the expression of COX7A1 mRNA (PMID 23783067)
- [Fats, Unsaturated co-treated with the compound co-treated with Aspartame] affects the expression of COX7A1 mRNA (PMID 23783067)
- [Fats, Unsaturated co-treated with the compound] affects the expression of COX8B mRNA (PMID 23783067)
- [Fats, Unsaturated co-treated with the compound co-treated with Aspartame] affects the expression of COX8B mRNA (PMID 23783067)
- [the compound co-treated with Trans Fatty Acids] results in increased expression of COX8B mRNA (PMID 19001666)
- [the compound co-treated with Bezafibrate] results in increased expression of CPT1A mRNA (PMID 21549692)
- [Fats, Unsaturated co-treated with the compound] affects the expression of CPT1B mRNA (PMID 23783067)
- [Fats, Unsaturated co-treated with the compound co-treated with Aspartame] affects the expression of CPT1B mRNA (PMID 23783067)
- [the compound co-treated with Trans Fatty Acids] results in increased expression of CPT1B mRNA (PMID 19001666)
- SRT1720 inhibits the reaction [the compound results in increased expression of CPT1B mRNA] (PMID 19724016)
- [Fats, Unsaturated co-treated with the compound co-treated with Aspartame] affects the expression of CPT1C mRNA (PMID 23783067)
- [the compound co-treated with Trans Fatty Acids] results in increased expression of CPT2 mRNA (PMID 19001666)
- [the compound co-treated with Trans Fatty Acids] results in increased expression of CRAT mRNA (PMID 19001666)
- [Fats, Unsaturated co-treated with the compound co-treated with Aspartame] affects the expression of CREB1 mRNA (PMID 23783067)
- [Trans Fatty Acids co-treated with the compound] results in increased expression of CRELD2 mRNA (PMID 22078008)
- [Fats, Unsaturated co-treated with the compound co-treated with Aspartame] affects the expression of CSF1 mRNA (PMID 23783067)
- [the compound co-treated with Trans Fatty Acids] results in increased expression of CXCL9 mRNA (PMID 19001666)
- [the compound co-treated with Trans Fatty Acids] results in increased expression of CYB5B mRNA (PMID 19001666)
- [the compound co-treated with gallocatechol co-treated with Catechin co-treated with epigallocatechin gallate co-treated with epicatechin gallate co-treated with gallocatechol co-treated with gallocatechin gallate] affects the expression of CYP1A2 mRNA (PMID 25663641)
- [the compound co-treated with Tea] affects the expression of CYP1A2 mRNA (PMID 25663641)
- [the compound co-treated with gallocatechol co-treated with Catechin co-treated with epigallocatechin gallate co-treated with epicatechin gallate co-treated with gallocatechol co-treated with gallocatechin gallate] affects the expression of CYP2A5 mRNA (PMID 25663641)
- [the compound co-treated with Tea] affects the expression of CYP2A5 mRNA (PMID 25663641)
- [the compound co-treated with gallocatechol co-treated with Catechin co-treated with epigallocatechin gallate co-treated with epicatechin gallate co-treated with gallocatechol co-treated with gallocatechin gallate] affects the expression of CYP2B10 mRNA (PMID 25663641)
- [the compound co-treated with High Fructose Corn Syrup] results in increased expression of CYP2B10 mRNA (PMID 20111022)
- [the compound co-treated with Tea] affects the expression of CYP2B10 mRNA (PMID 25663641)
- [the compound co-treated with Trans Fatty Acids] results in increased expression of CYP2B10 mRNA (PMID 19001666)
- [the compound co-treated with High Fructose Corn Syrup] results in increased expression of CYP2B9 mRNA (PMID 20111022)
- [the compound co-treated with Trans Fatty Acids] results in increased expression of CYP2B9 mRNA (PMID 19001666)
- [the compound co-treated with gallocatechol co-treated with Catechin co-treated with epigallocatechin gallate co-treated with epicatechin gallate co-treated with gallocatechol co-treated with gallocatechin gallate] affects the expression of CYP2C29 mRNA (PMID 25663641)
- [the compound co-treated with High Fructose Corn Syrup] results in increased expression of CYP2C37 mRNA (PMID 20111022)
- [the compound co-treated with High Fructose Corn Syrup] results in increased expression of CYP2C55 mRNA (PMID 20111022)
- [the compound co-treated with High Fructose Corn Syrup] results in increased expression of CYP2C66 mRNA (PMID 20111022)
- [the compound co-treated with Trans Fatty Acids] results in decreased expression of CYP2C70 mRNA (PMID 19001666)
- [the compound co-treated with Tea] affects the expression of CYP2C9 mRNA (PMID 25663641)
- [the compound co-treated with gallocatechol co-treated with Catechin co-treated with epigallocatechin gallate co-treated with epicatechin gallate co-treated with gallocatechol co-treated with gallocatechin gallate] affects the expression of CYP2D22 mRNA (PMID 25663641)

Compound: Sodium Glutamate (MeSH D012970)
